Organism: Listeria monocytogenes serotype 4b (strain CLIP80459)

Sub-pathway: menaquinol from 1,4-dihydroxy-2-naphthoate
Step 2 of 2: Demethylmenaquinone methyltransferase, gene menG (Lm4b_01948), UniProt C1KWN1, EC 2.1.1.163
  a 2-demethylmenaquinol + S-adenosyl-L-methionine = a menaquinol + S-adenosyl-L-homocysteine + H(+) [RHEA:42640]
  Function: Methyltransferase required for the conversion of demethylmenaquinol (DMKH2) to menaquinol (MKH2).
  Evidence for the pathway: by sequence model

Pathway: menaquinone biosynthesis (quinol/quinone metabolism) in Listeria monocytogenes serotype 4b (strain CLIP80459).
